Cytokine receptor interaction network for GBM survival
Network analysis of gene essentiality in functional genomics experiments. Peng Jiang, et al. Genome Biol. 2015;16:239. PMC4627418, F5

Cytokine receptor interaction network for GBM survival. For all members in KEGG pathway Cytokine Cytokine-Receptor Interaction, we selected the genes indicating death risk with FDR threshold 0.05. The pathway members are colored by their gene family categories, including Chemokine, Tumor Necrosis Factor (TNF), Interleukin, and Receptor Tyrosine Kinase (RTK). A diamond shape indicates the gene to be drug targetable in Drug Bank. The node size is proportional to the NEST score averaged among all GBM patients. Stars are used to label known oncogenes annotated by Vogelstein et al. The directed edge indicates a cytokine-to-receptor relation in KEGG, and undirected edge indicates an experimental protein interaction curated by STRING. The thickness of each edge indicates the interaction confidence

Text mining of the figure suggests these Homo sapiens genes: CXCR4, LTBR, CCR2, LTB, LTA, CCL21, TNFRSF14, TNFSF13, TNF, TNFRSF10B, CCR1, TNFRSF11A, PPBP, CSF1, TNFRSF10A, EGF, CSF1R, IL12A, CXCR2, EGFR, EPO, IL17A, IL1A, EPOR, GHR, LEP, NGFR, IL2, KITLG, PRL, LEPR, IL13, CSF2, IL1B
Text mining of the figure suggests these Mus musculus genes: Cxcr4, Ltbr, Ccr2, Ltb, Lta, Tnfrsf14, Tnfsf13, Ccl2, Ccl19, Tnf, Tnfrsf10b, Ccl20, Ccr1, Tnfrsf11a, Ppbp, Ccl3, Csf1, Egf, Csf1r, Il12a, Cxcr2, Egfr, Epo, Il17a, Il1a, Epor, Ghr, Lep, Ngfr, Il2, Prl, Lepr, Il13, Csf2, Il1b
